Serotonin transporter activation to agitation
Adverse outcome pathway 225, AOP-Wiki

Events in order:
1. Key event: Increased, serotonin transporter activity [cellular level]
2. Key event: Increased, intracellular serotonin [cellular level]
3. Key event: Decreased, extracellular serotonin [molecular level]
4. Key event: Increased, packaged serotonin [cellular level]
5. Key event: Inactivated, 5-HTR (serotonin receptors) [molecular level]
6. Key event: Brain-derived neurotrophic factor (BDNF) gene expression, reduced [molecular level]
7. Key event: Increased, synaptic release [cellular level]
8. Key event: Increased, extracellular serotonin [molecular level]
9. Key event: Decreased, neuroplasticity [molecular level]
10. Adverse outcome: Increased, agitation [molecular level]

Causal links:
- Increased, serotonin transporter activity -> Increased, intracellular serotonin (adjacent)
- Increased, serotonin transporter activity -> Decreased, extracellular serotonin (adjacent)
- Decreased, extracellular serotonin -> Inactivated, 5-HTR (serotonin receptors) (adjacent)
- Increased, intracellular serotonin -> Increased, packaged serotonin (adjacent)
- Inactivated, 5-HTR (serotonin receptors) -> Brain-derived neurotrophic factor (BDNF) gene expression, reduced (adjacent)
- Increased, packaged serotonin -> Increased, synaptic release (adjacent)
- Brain-derived neurotrophic factor (BDNF) gene expression, reduced -> Decreased, neuroplasticity (adjacent)
- Increased, synaptic release -> Increased, extracellular serotonin (adjacent)
- Decreased, neuroplasticity -> Increased, agitation (adjacent)

Prototypical stressors: serotonin transporter activation